# RIDER_UNIUNICONAZOLE-P_UP

Organism: Arabidopsis thaliana
Source: PlantGSEA

Down-regulated on exhibit uniconazole-P-dependent based on the criteria (Pkl vs. Wt p < 0.05 ?? Upkl vs. Uwt p < 0.05) and for which the corresponding transcript level is not elevated two-fold or more (Table S2 PubmedID:12834400)

Genes (57):
APK, ARL, AT1G27150, AT1G62500, AT2G04810, AT2G17280, AT2G25980, AT2G29660, AT2G31100, AT2G44220, AT3G17520, AT3G52470, AT3G57730, AT4G02860, AT4G26790, AT4G33100, AT4G34810, AT4G35030, AT5G39580, AUX1, CB5-C, COR47, CP1, DYL1, ECP63,
EM1, EXPA1, FAD6, FLA9, FRO2, G6PD6, GA3OX1, GASA4, GASA5, GLL22, GS2, GSTF8, HSPRO2, LTA2, NRPE3B, PER1, PETC, PG2, PHT2;1, PIN7, PIP, PK1, PMEPCRA, PRXR1, PUB12,
RCA, STR16, TRP1, TSPO, UMAMIT30, VPS28-1, XTH17

Collection: Literature
